MNXR117109: glycerol-2-phosphotransferase

Reaction: H(+) + glycerol 2-phosphate + ADP = ATP + glycerol
Mass and charge balanced.
EC numbers: 2.7.1; 2.7.1.-

The same reaction in each source database:
- MetaCyc RXN-11710: glycerol + ATP => H+ + glycerol 2-phosphate + ADP
- ModelSEED rxn22068 (glycerol-2-phosphotransferase; RXN-11710.c): ATP + Glycerol = ADP + H+ + Glycerol 2-phosphate
